Reaction: 4,21-Dehydrogeissoschizine <=> Stemmadenine
KEGG reaction R05852

## Equation
4,21-Dehydrogeissoschizine <=> Stemmadenine

## Substrate-product pairs
- 4,21-Dehydrogeissoschizine / Stemmadenine (RC01930)

## Pathways
- Indole alkaloid biosynthesis (map00901)
- Metabolic pathways (map01100)
- Biosynthesis of secondary metabolites (map01110)

## Comment
- unclear reaction
